Reaction: hydrogencarbonate + L-glutamine + 2 ATP + H2O = carbamoyl phosphate + 2 H(+) + 2 ADP + L-glutamate + phosphate
Mass and charge balanced.
Compounds:
- hydrogencarbonate (MNXM1094693; chebi:17544), CHO3, charge -1, SMILES [H]OC(=O)[O-]
- L-glutamine (MNXM37; chebi:58359), C5H10N2O3, charge 0, SMILES NC(=O)CC[C@H]([NH3+])C(=O)[O-]
- ATP (MNXM3; chebi:30616), C10H12N5O13P3, charge -4, SMILES NC1=NC=NC2=C1N=CN2[C@@H]1O[C@H](COP(=O)([O-])OP(=O)([O-])OP(=O)([O-])[O-])[C@@H](O)[C@H]1O
- H2O (WATER; mnx:WATER), H2O, charge 0, SMILES [H]O[H]
- carbamoyl phosphate (MNXM138; chebi:58228), CH2NO5P, charge -2, SMILES [H]N([H])C(=O)OP(=O)([O-])[O-]
- H(+) (MNXM1; mnx:PROTON), H, charge 1, SMILES [H+]
- ADP (MNXM40333; chebi:456216), C10H12N5O10P2, charge -3, SMILES NC1=NC=NC2=C1N=CN2[C@@H]1O[C@H](COP(=O)([O-])OP(=O)([O-])[O-])[C@@H](O)[C@H]1O
- L-glutamate (MNXM741173; chebi:29985), C5H8NO4, charge -1, SMILES [NH3+][C@@H](CCC(=O)[O-])C(=O)[O-]
- phosphate (MNXM9; chebi:43474), HO4P, charge -2, SMILES [H]OP(=O)([O-])[O-]

The same reaction in each source database:
- BiGG: 2 ADP C10H12N5O10P2 + Carbamoyl phosphate + L-Glutamate + 2 H+ + Phosphate = 2 ATP C10H12N5O13P3 + L-Glutamine + H2O H2O + Bicarbonate
- BiGG: 2 ADP C10H12N5O10P2 + Carbamoyl phosphate + L-Glutamate + H+ + Phosphate = 2 ATP C10H12N5O13P3 + L-Glutamine + H2O H2O + Bicarbonate
- BiGG: 2 ADP C10H12N5O10P2 + L-Glutamate + 2 H+ + Phosphate + Carbamoyl phosphate = 2 ATP C10H12N5O13P3 + H2O H2O + Bicarbonate + L-Glutamine
- KEGG: 2 ATP + L-Glutamine + HCO3- + H2O <=> 2 ADP + Orthophosphate + L-Glutamate + Carbamoyl phosphate
- MetaCyc: 2 ATP + L-glutamine + hydrogen carbonate + H2O => L-glutamate + carbamoyl phosphate + 2 ADP + phosphate + 2 H+
- Rhea: hydrogencarbonate + L-glutamine + 2 ATP + H2O = carbamoyl phosphate + L-glutamate + 2 ADP + phosphate + 2 H(+)
- SABIO-RK: 2 ATP + H2O + L-Glutamine + Hydrogencarbonate = 2 ADP + Phosphate + L-Glutamate + Carbamoyl phosphate
- ModelSEED: H2O + 2 ATP + L-Glutamine + H2CO3 = 2 ADP + Phosphate + L-Glutamate + 2 H+ + Carbamoylphosphate
- VMH: Water + 2 ATP + Bicarbonate + L-glutamine => 2 h + 2 ADP + hydrogenphosphate + L-glutamate + Carbamoyl phosphate

Names: Carbamoyl-phosphate synthase (glutamine-hydrolysing); Hydrogen-carbonate:L-glutamine amido-ligase, mitochondria; HCO3-:L-glutamine amido-ligase (ADP-forming, carbamate-phosphorylating); hydrogen-carbonate:L-glutamine amido-ligase (ADP-forming, carbamate-phosphorylating); CPS; Carbon-dioxide:L-glutamine amido-ligase (ADP-forming,; R00575; carbamate-phosphorylating); carbamoyl phosphate synthetase; carbamoyl-phosphate synthase (glutamine-hydrolysing); carbamoyl-phosphate synthase family protein; carbamoyl-phosphate synthetase (glutamine-hydrolysing); carbamoyl-phosphatesynthase-glutamine-hydrolysing; carbamoylphosphate synthetase II; carbamyl phosphate synthetase (glutamine); carbon-dioxide:L-glutamine amido-ligase (ADP-forming, carbamate-phosphorylating); glutamine-dependent carbamyl phosphate synthetase; CARBPSYN-RXN.d; CARBPSYN-RXN; reac_223; R_R00575_m; CARBPSYN-RXN.w; carbamoyl-phosphate synthase (ammonia); carbamoyl-phosphate synthase (glutamine-hydrolyzing)
EC numbers: 6.3.4.16 (carbamoyl-phosphate synthase (ammonia)); 6.3.5.5 (carbamoyl-phosphate synthase (glutamine-hydrolyzing))
Source identifiers: BiGG CBPS, BiGG CBPS_1, BiGG CBPSn, BiGG HCGALm, KEGG R00575, MetaCyc CARBPSYN-RXN, Rhea 18633, SABIO-RK 203, ModelSEED rxn00414, ModelSEED rxn27743, ModelSEED rxn30627, ModelSEED rxn31216, ModelSEED rxn38060, VMH CBPS
MetaNetX MNXR96485
